RHEA:31663: UDP-N-acetylbacillosamine transaminase

Enzyme classification: EC 2.6.1.34, UDP-N-acetylbacillosamine transaminase
Equation: UDP-N-acetylbacillosamine + 2-oxoglutarate = UDP-2-acetamido-2,6-dideoxy-alpha-D-xylo-hex-4-ulose + L-glutamate
Participants:
- UDP-N-acetylbacillosamine [UDP-2-acetamido-4-azaniumyl-2,4,6-trideoxy-α-D-glucose(1−)]: CHEBI:63277; formula C17H27N4O15P2, charge -1; SMILES CC(=O)N[C@H]1[C@@H](OP(=O)([O-])OP(=O)([O-])OC[C@H]2O[C@@H](n3ccc(=O)[nH]c3=O)[C@H](O)[C@@H]2O)O[C@H](C)[C@@H]([NH3+])[C@@H]1O
- 2-oxoglutarate [2-oxoglutarate(2−)]: CHEBI:16810; formula C5H4O5, charge -2; SMILES O=C([O-])CCC(=O)C(=O)[O-]
- UDP-2-acetamido-2,6-dideoxy-alpha-D-xylo-hex-4-ulose [UDP-2-acetamido-2,6-dideoxy-α-D-xylo-hex-4-ulose(2−)]: CHEBI:62375; formula C17H23N3O16P2, charge -2; SMILES CC(=O)N[C@H]1[C@@H](OP(=O)([O-])OP(=O)([O-])OC[C@H]2O[C@@H](n3ccc(=O)[nH]c3=O)[C@H](O)[C@@H]2O)O[C@H](C)C(=O)[C@@H]1O
- L-glutamate [L-glutamate(1−)]: CHEBI:29985; formula C5H8NO4, charge -1; SMILES [NH3+][C@@H](CCC(=O)[O-])C(=O)[O-]
Reaction SMILES (left to right): CC(=O)N[C@H]1[C@@H](OP(=O)([O-])OP(=O)([O-])OC[C@H]2O[C@@H](N3C=CC(=O)NC3=O)[C@H](O)[C@@H]2O)O[C@H](C)[C@@H]([NH3+])[C@@H]1O.O=C([O-])CCC(=O)C(=O)[O-]>>CC(=O)N[C@H]1[C@@H](OP(=O)([O-])OP(=O)([O-])OC[C@H]2O[C@@H](N3C=CC(=O)NC3=O)[C@H](O)[C@@H]2O)O[C@H](C)C(=O)[C@@H]1O.[NH3+][C@@H](CCC(=O)[O-])C(=O)[O-]
Status: approved, chemically balanced.
Gene Ontology function: GO:0047302 UDP-N-acetylbacillosamine:2-oxoglutarate transaminase activity
Cross-references: KEGG R04529; MetaCyc RXN-12812

Enzymes curated in Swiss-Prot (1 proteins, 1 organisms):
- Campylobacter jejuni subsp. jejuni serotype O:2 (strain ATCC 700819 / NCTC 11168): pglE, UDP-N-acetylbacillosamine transaminase (Q0P9D3; experimental; PMID:16286454, PMID:16690622)

Literature: PMID:4381351, PMID:16286454
